Noviflumuron
KEGG compound C18876

[Properties]
Formula: C17H7Cl2F9N2O3
Exact mass: 527.9690
Mol weight: 529.14

[Classification]
Pesticides > Pesticides > Insect growth regulators > Chitin synthesis inhibitors

[Cross-references]
CAS: 121451-02-3
PubChem: 124489548
